Peptidoglycan biosynthesis in Cupriavidus pinatubonensis (strain JMP 134 / LMG 1197) (Cupriavidus necator (strain JMP 134))

Class: Cell wall biogenesis

Member: D-alanine--D-alanine ligase, gene ddl (Reut_A2977), UniProt Q46WZ6, EC 6.3.2.4
  2 D-alanine + ATP = D-alanyl-D-alanine + ADP + phosphate + H(+) [RHEA:11224]
  Cofactors: Mg(2+), Mn(2+)
  Location: Cytoplasm
  Evidence for the pathway: by sequence model
Member: Phospho-N-acetylmuramoyl-pentapeptide-transferase, gene mraY (Reut_A2982), UniProt Q46WZ1, EC 2.7.8.13
  UDP-N-acetyl-alpha-D-muramoyl-L-alanyl-gamma-D-glutamyl-meso-2,6-diaminopimeloyl-D-alanyl-D-alanine + di-trans,octa-cis-undecaprenyl phosphate = di-trans,octa-cis-undecaprenyl diphospho-N-acetyl-alpha-D-muramoyl-L-alanyl-D-glutamyl-meso-2,6-diaminopimeloyl-D-alanyl-D-alanine + UMP [RHEA:28386]
  Cofactors: Mg(2+)
  Location: Cell inner membrane; Multi-pass membrane protein
  Function: Catalyzes the initial step of the lipid cycle reactions in the biosynthesis of the cell wall peptidoglycan: transfers peptidoglycan precursor phospho-MurNAc-pentapeptide from UDP-MurNAc-pentapeptide onto the lipid carrier undecaprenyl phosphate, yielding undecaprenyl-pyrophosphoryl-MurNAc-pentapeptide, known as lipid I.
  Evidence for the pathway: by sequence model
Member: Biosynthetic peptidoglycan transglycosylase, gene mtgA (Reut_A2854), UniProt Q46XB8, EC 2.4.99.28
  [GlcNAc-(1->4)-Mur2Ac(oyl-L-Ala-gamma-D-Glu-L-Lys-D-Ala-D-Ala)](n)-di-trans,octa-cis-undecaprenyl diphosphate + beta-D-GlcNAc-(1->4)-Mur2Ac(oyl-L-Ala-gamma-D-Glu-L-Lys-D-Ala-D-Ala)-di-trans,octa-cis-undecaprenyl diphosphate = [GlcNAc-(1->4)-Mur2Ac(oyl-L-Ala-gamma-D-Glu-L-Lys-D-Ala-D-Ala)](n+1)-di-trans,octa-cis-undecaprenyl diphosphate + di-trans,octa-cis-undecaprenyl diphosphate + H(+) [RHEA:23708]
  Location: Cell inner membrane; Single-pass membrane protein
  Evidence for the pathway: by sequence model
Member: UDP-N-acetylglucosamine 1-carboxyvinyltransferase, gene murA (Reut_A3113), UniProt Q46WL0, EC 2.5.1.7
  phosphoenolpyruvate + UDP-N-acetyl-alpha-D-glucosamine = UDP-N-acetyl-3-O-(1-carboxyvinyl)-alpha-D-glucosamine + phosphate [RHEA:18681]
  Location: Cytoplasm
  Evidence for the pathway: by sequence model
Member: UDP-N-acetylenolpyruvoylglucosamine reductase, gene murB (Reut_A2761), UniProt Q46XL1, EC 1.3.1.98
  UDP-N-acetyl-alpha-D-muramate + NADP(+) = UDP-N-acetyl-3-O-(1-carboxyvinyl)-alpha-D-glucosamine + NADPH + H(+) [RHEA:12248]
  Cofactors: FAD
  Location: Cytoplasm
  Function: Cell wall formation.
  Evidence for the pathway: by sequence model
Member: UDP-N-acetylmuramate--L-alanine ligase, gene murC (Reut_A2978), UniProt Q46WZ5, EC 6.3.2.8
  UDP-N-acetyl-alpha-D-muramate + L-alanine + ATP = UDP-N-acetyl-alpha-D-muramoyl-L-alanine + ADP + phosphate + H(+) [RHEA:23372]
  Location: Cytoplasm
  Function: Cell wall formation.
  Evidence for the pathway: by sequence model
Member: UDP-N-acetylmuramoylalanine--D-glutamate ligase, gene murD (Reut_A2981), UniProt Q46WZ2, EC 6.3.2.9
  UDP-N-acetyl-alpha-D-muramoyl-L-alanine + D-glutamate + ATP = UDP-N-acetyl-alpha-D-muramoyl-L-alanyl-D-glutamate + ADP + phosphate + H(+) [RHEA:16429]
  Location: Cytoplasm
  Evidence for the pathway: by sequence model
Member: UDP-N-acetylglucosamine--N-acetylmuramyl-(pentapeptide) pyrophosphoryl-undecaprenol N-acetylglucosamine transferase, gene murG (Reut_A2979), UniProt Q46WZ4, EC 2.4.1.227
  di-trans,octa-cis-undecaprenyl diphospho-N-acetyl-alpha-D-muramoyl-L-alanyl-D-glutamyl-meso-2,6-diaminopimeloyl-D-alanyl-D-alanine + UDP-N-acetyl-alpha-D-glucosamine = di-trans,octa-cis-undecaprenyl diphospho-[N-acetyl-alpha-D-glucosaminyl-(1->4)]-N-acetyl-alpha-D-muramoyl-L-alanyl-D-glutamyl-meso-2,6-diaminopimeloyl-D-alanyl-D-alanine + UDP + H(+) [RHEA:31227]
  Location: Cell inner membrane; Peripheral membrane protein; Cytoplasmic side
  Function: Cell wall formation. Catalyzes the transfer of a GlcNAc subunit on undecaprenyl-pyrophosphoryl-MurNAc-pentapeptide (lipid intermediate I) to form undecaprenyl-pyrophosphoryl-MurNAc-(pentapeptide)GlcNAc (lipid intermediate II).
  Evidence for the pathway: by sequence model
Member: Glutamate racemase, gene murI (Reut_A2233), UniProt Q46Z37, EC 5.1.1.3
  L-glutamate = D-glutamate [RHEA:12813]
  Function: Provides the (R)-glutamate required for cell wall biosynthesis.
  Evidence for the pathway: by sequence model
